Defence Signalling Triggered by Flg22 and Harpin Is Integrated into a Different Stilbene Output in Vitis Cells
Defence Signalling Triggered by Flg22 and Harpin Is Integrated into a Different Stilbene Output in Vitis Cells. Xiaoli Chang, et al. PLoS One. 2012;7(7):e40446. PMC3391249, F8

Details are explained in the discussion. Flg, flg22; Hrp, bacterial protein Harpin; flgr, flg22 receptor (grapevine homologue of AtFLS2); msc, mechanosensitive ion channel; MTs, microtubules; mAFs, membrane-associated actin filaments; Rboh, grapevine homologue of NADPH dependent oxidase responsible for apoplastic oxidative burst (ROSex) that can permeate the plasma membrane (ROSint); MAPK, MAPK-signalling pathway; StSy, stilbene synthase gene; iAFs, intracellular actin filaments; Res, trans-resveratrol; δ-Vin, δ-viniferin; Pic, trans-piceid.

Candidate Homo sapiens genes, from OCR of the figure and alias matching: FLG, MSC, HP
Candidate Mus musculus genes, from OCR of the figure and alias matching: Flg, Msc, Hp
